Pathway figure: Molecular mechanisms of radioactive iodine refractoriness in differentiated thyroid cancer: Impaired sodium iodide symporter (NIS) expression owing to altered signaling pathway activity and intracellular localization of NIS
Paper: Molecular mechanisms of radioactive iodine refractoriness in differentiated thyroid cancer: Impaired sodium iodide symporter (NIS) expression owing to altered signaling pathway activity and intracellular localization of NIS. Ji Min Oh, et al. Theranostics. 2021;11(13):6251-6277. PMC8120202, F1
Text mining of the figure suggests these Mus musculus genes: ras, Tert, Pten

Caption: Principal mechanisms underlying the pathogenesis of thyroid cancer and radioactive iodine (RAI)-refractory in differentiated thyroid cancer. (A) Mitogen-activated protein kinase (MAPK) signaling pathway. (B) Phosphoinositide 3-kinase (PI3K)/AKT signaling pathway. Abbreviations: 4E-BP: 4E-binding protein; DNMT1: DNA methyltransferase 1; mTORC1: mTOR complex 1; mTORC2: mTOR complex 2; P: phosphorylation; PTEN: phosphatase and tensin homolog; TERT: telomerase reverse transcriptase. Images were created with BioRender.com.
